A KEGG ortholog group

Name of this ortholog: immediate early response gene 5
KEGG ortholog K28200
Symbol: IER5

Genes in model organisms
Homo sapiens (human): IER5
Mus musculus (house mouse): Ier5
